= Transporter, ◊ = Enzyme, ∇ = Kinase, ∆ = Phosphatase,   = Transcription regulator, 〇 = Other,   = Complex/group,   = Peptidase
Suppression of Prostate Epithelial Proliferation and Intraprostatic Progrowth Signaling in Transgenic Mice by a New Energy Restriction-Mimetic Agent. Lisa D. Berman-Booty, et al. Cancer Prev Res (Phila). ;6(3):10.1158/1940-6207.CAPR-12-0057. PMC3835199, Figure 4

= Transporter, ◊ = Enzyme, ∇ = Kinase, ∆ = Phosphatase, = Transcription regulator, 〇 = Other, = Complex/group, = Peptidase. Gene network in the combined dorsal and lateral lobes of prostate of TRAMP mice treated for 4 weeks with 100 mg/kg/d of OSU-CG5 was created using Ingenuity pathway analysis software. We focused on the network that was described as being involved in “Cellular Assembly and Organization, Cellular Function and Maintenance, Gene Expression.” Akt appears to have a central role in this pathway. Genes are represented as nodes, with upregulated genes colored red and downregulated genes colored green. The intensity of the color indicates the degree of up-or downregulation. Genes that are not colored were not in the analyzed data set. The biologic relationships between genes are indicated by lines; solid lines represent direct interactions whereas dashed lines represent indirect interactions. Arrowheads indicate the directionality of interaction, and lines without arrowheads indicate binding. Lines that begin and end at the same gene indicate autoregulation.

Automatic matches of the figure's words to Homo sapiens gene names (unchecked): DYNC1H1, CYTH3, NRF1, GNB1, INTS7, MTM1, CTXN1, PDE4B, NSD1, HTT, GABPB2, THRAP3, NDEL1, EPB41, CPAP
